Ortholog: Acinetobacter phage homing endonuclease
KEGG ortholog K27720

[Functional classification]
* KEGG Orthology (KO) > Not Included in Pathway or Brite > Unclassified: genetic information processing > Viral proteins
